Reaction: UDP (MNXM1102128) + 3,3',5'-triiodothyroacetate-beta-D-glucuronoside (MNXM166075) + H(+) (MNXM1) = UDP-alpha-D-glucuronate (MNXM1104890) + 3,3',5'-triiodothyroacetate (MNXM166074)
Mass and charge balanced.

The same reaction in each source database:
- BiGG: H+ + UDP C9H11N2O12P2 + 3,3',5'-triiodothyroacetate-beta-D-glucuronoside = UDP-D-glucuronate + 3,3',5'-triiodothyroacetate
- VMH: UDP-D-glucuronate + 3,3,5-triiodothyroacetate => h + UDP + 3,3,5-triiodothyroacetate-beta-D-glucuronoside

Names: RE0925

Source identifiers: BiGG RE0925R, VMH RE0925C, VMH RE0925R
MetaNetX MNXR103487
